Reaction: ((N-acetyl-D-glucosaminyl)5-(alpha-D-mannosyl)2-beta-D-mannosyl-diacetylchitobiosyl)-L-asparagine (protein) (MNXM13407) [side 1] = ((N-acetyl-D-glucosaminyl)5-(alpha-D-mannosyl)2-beta-D-mannosyl-diacetylchitobiosyl)-L-asparagine (protein) (MNXM13407) [side 2]
Mass and charge balanced. Transport between compartments.
Compounds:
- ((N-acetyl-D-glucosaminyl)5-(alpha-D-mannosyl)2-beta-D-mannosyl-diacetylchitobiosyl)-L-asparagine (protein) (MNXM13407; biggM:n5m2masn)

The same reaction in each source database:
- BiGG: ((N-acetyl-D-glucosaminyl)5-(alpha-D-mannosyl)2-beta-D-mannosyl-diacetylchitobiosyl)-L-asparagine (protein) [model boundary] = ((N-acetyl-D-glucosaminyl)5-(alpha-D-mannosyl)2-beta-D-mannosyl-diacetylchitobiosyl)-L-asparagine (protein) [Golgi]
- BiGG: ((N-acetyl-D-glucosaminyl)5-(alpha-D-mannosyl)2-beta-D-mannosyl-diacetylchitobiosyl)-L-asparagine (protein) [model boundary] = ((N-acetyl-D-glucosaminyl)5-(alpha-D-mannosyl)2-beta-D-mannosyl-diacetylchitobiosyl)-L-asparagine (protein) [extracellular]
- BiGG: ((N-acetyl-D-glucosaminyl)5-(alpha-D-mannosyl)2-beta-D-mannosyl-diacetylchitobiosyl)-L-asparagine (protein) [extracellular] = ((N-acetyl-D-glucosaminyl)5-(alpha-D-mannosyl)2-beta-D-mannosyl-diacetylchitobiosyl)-L-asparagine (protein) [cytosol]
- BiGG: ((N-acetyl-D-glucosaminyl)5-(alpha-D-mannosyl)2-beta-D-mannosyl-diacetylchitobiosyl)-L-asparagine (protein) [cytosol] = ((N-acetyl-D-glucosaminyl)5-(alpha-D-mannosyl)2-beta-D-mannosyl-diacetylchitobiosyl)-L-asparagine (protein) [Golgi]

Names: Demand for ((N-Acetyl-D-Glucosaminyl)5-(Alpha-D-Mannosyl)2-Beta-D-Mannosyl-Diacetylchitobiosyl)-L-Asparagine (Protein), Golgi Apparatus; EX n5m2masn; HMR 9648; HMR 9667

Source identifiers: BiGG DM_n5m2masn_g, BiGG EX_n5m2masn_e, BiGG HMR_9648, BiGG HMR_9667
MetaNetX MNXR142777
